Pathway figure: HER receptor and pathway: (A) there are four members of the HER family of RTKs: EGFR/HER1, HER2, 3, and 4
Paper: Notch-EGFR/HER2 Bidirectional Crosstalk in Breast Cancer. Andrew T. Baker, et al. Front Oncol. 2014;4:360. PMC4264417, F1
Candidate Homo sapiens genes, from OCR of the figure and alias matching: EGFR, EGF, PTEN, RHEB, DEPTOR, PDK2, EED

Caption: The HER receptor and pathway: (A) there are four members of the HER family of RTKs: EGFR/HER1, HER2, 3, and 4. Each HER receptor is composed of four functional extracellular domains (domain I, II, III, and IV) as well as a tyrosine rich (Tyr) intracellular domain. Epidermal growth factor (EGF), amphiregulin (AREG), heparin binding EGF (HB-EGF), and heregulin 1, 2, 3, 4 growth factor-ligands bind to domains II and III of EGFR/HER1 and HER3, HER4, respectively. Growth factor-ligand binding initiates HER conformational rearrangement causing exposure of the dimerization domain (DD), which is sandwiched between domains II and IV, as well as allowing the closed conformation of the HER receptor (portrayed by EGFR/HER1, HER3, 4) to assume an open conformation (displayed by HER2). It is important to note the truncated intracellular domain of HER3, which lacks kinase activity therefore, the HER3 receptor is the kinase dead member of the HER family of RTKs. (B) Ligand-mediated exposure of the dimerization domain enables the binding of two like HER receptors to form a homo-dimer (left, EGFR–EGFR) or two different HER receptors to form a hetero-dimer (right, HER2–HER3). It is important to note that the HER2 receptor is in a fixed, open conformation and does not require ligand binding to dimerize with a ligand bound HER receptor. (C) Upon HER dimerization, the HER receptors undergo auto-phosphorylation of their intracellular tyrosine residues. Auto-phosphorylation of the HER receptors primes the receptors to transphosphorylate the tyrosine residues of their binding partners (D) in preparation to initiate activation of downstream targets (E) activated HER receptors initiate the AKT (left) and mitogen activated protein kinase (MAPK) (right) pathways through a series of residue targeted phosphorylations, or a phosphorylation cascade. The Src homology domain 2 (SH2) of p85 (regulatory domain of PI3K) docks to the phosphotyrosine residue of the activated HER receptor (EGFR). p85 docking to EGFR enables Src homology domain 3 (SH3) of p110 (catalytic domain of PI3K) to join the proline rich region (Pro) of p85 to initiate PI3K 3′ phosphorylation of phosphatidylinositol (4, 5)-bisphosphate (PIP2) transforming PIP2 into phosphatidylinositol (3, 4, 5)-triphosphate (PIP3). PIP3 phosphorylation is aided by the Plekstrin homology domain (PHD) within the catalytic domain of phosphoinositide dependent kinase-1 (PDK1). The lipid binding PH domain recruits AKT to the plasma membrane where it docks to PIP3 as the physical interactions and activations of PI3K, PTEN, PDK1, as well as AKT occurs at the surface of the cell. PDK1 is able to phosphorylate AKT at the Thr 308 residue as well as aid in PKCa activation. AKT phosphorylation disrupts the formation of the tuberous sclerosis 1/2 (TSC 1/2) dimer, inhibits hydrolyzation of the GTP binding protein, Ras homolog enriched in brain (Rheb), to activate the mammalian target of rapamycin complex 1 (mTORC1) complex as well as the mTORC2 complex. The mTORC1 complex is composed of: G protein beta subunit-like (GβL), the metabolically sensitive regulatory-associated protein of mTOR (Rptor), DEP domain-containing mTOR-interacting protein (DEPTOR), and the serine/threonine kinase mammalian target of rapamycin (mTOR). The fully formed mTORC1 complex is able to promote cell growth, proliferation, and autophagy by directing protein translation by mediating the ability of Rptor to recruit the formation of the eukaryotic initiation factor 4F complex [eIF4F (eIF4E, G, B, etc.)] and ribosomal protein S6 kinase beta-1 (S6K1). The mTORC2 complex is also involved in cellular metabolism but mainly facilitates fluctuations in cytoskeletal formation and degradation throughout the cell via serum and glucocorticoid-regulated kinase 1 (SGK1), for instance. In a similar fashion, the SH2 domain of growth factor receptor bound-2 (Grb2) protein docks to the phosphotyrosine residue of the activated HER receptor (HER2). SH2 interaction with the Grb2 scaffold protein initiates the binding of two SH3 domains to the proline rich region of the son of sevenless (SOS) protein. SOS is a guanine-nucleotide exchange factor (GEF) that acts on Ras-GTPases (Ras-GDP) (rat sarcoma). SOS facilitates the unbinding of guanosine diphosphate (GDP) from Ras, there by destabilizing Ras and enabling guanosine triphosphate (GTP) binding to form Ras-GTP, and initiate the MAPK phosphorylation cascade. A GTPase activating protein (GAP) hydrolyzes Ras bound GTP (Ras-GTP), forming GDP, and halting downstream phosphorylation of the MAPK pathway. Ras activation begins the MAPK phosphorylation cascade, which is a series of serine/threoinine specific protein kinases occurring on: rapidly accelerating fibrosarcoma/mitogen activated protein kinase kinase kinase (Raf/MAPKKK), mitogen/extracellular signal-related kinase/mitogen activated protein kinase kinase (MEK/MAPKK), and extracellular signal-related kinase 1/2/mitogen activated protein kinase (Erk1/2/MAPK). Activation of the MAPK pathway initiates the transcription of a host of genes including: c-Myc, c-Fos, and cyclins to orchestrate cell motility, invasiveness, and proliferation.
